Automatic matches of the figure's words to Homo sapiens gene names (unchecked): GPI, OGT, OGA
Automatic matches of the figure's words to Mus musculus gene names (unchecked): Hk, Ogt, Oga

Caption: In addition to glycolysis, glycogen synthesis and pentose phosphate pathway, glucose metabolism generates UDP-GlcNAc via the hexosamine biosynthesis pathway (HBP). The HBP utilizes a series of enzymes and substrates, which integrates glucose metabolism to amino acid metabolism, fatty acid metabolism and nucleotide metabolism. Dynamically regulated by the two enzymes, OGT and OGA, that catalyze the addition and removal of GlcNAc moiety on proteins respectively, O-GlcNAcylation affects a variety of cellular functions under physiological and pathological conditions. (HK: Hexokinase. GPI: Glucose-6-phosphate isomerase. GFAT: Glucosamine-fructose-6-phosphate aminotransferase. GNA: Glucosamine 6-phosphate N-acetyltransferase. PGM: Phospho-acetylglucosamine mutase, UAP: UDP-N-acetylglucosamine pyrophosphorylase. OGT: O-GlcNAc transferase. OGA: O-GlcNAcase)
Paper: Metabolic Stress and Cardiovascular Disease in Diabetes Mellitus: The role of protein O-GlcNAc Modification. Yabing Chen, et al. Arterioscler Thromb Vasc Biol. ;39(10):1911-1924. PMC6761006, F1
Pathway figure: Glucose metabolism via hexosamine biosynthesis pathway links amino acid, fatty acid and nucleotide metabolisms to regulate cell physiology and pathology via protein O-GlcNAcylation
